MNXR150458: malonyl-[acyl-carrier protein]:biotinyl-[protein] carboxytransferase

Reaction: Biotinyl-[protein] + carboxyacetyl-[acyl-carrier protein] = Carboxybiotinyl-[protein] + Acetyl-[acyl-carrier protein]
Not balanced or not checked.
Compounds:
- Biotinyl-[protein] (MNXM10823; chebi:81472), C17H27N5O4S*2, charge 0, SMILES [*]NC(=O)[C@H](CCCCNC(=O)CCCC[C@@H]1SC[C@@H]2NC(=O)N[C@@H]21)NC([*])=O
- carboxyacetyl-[acyl-carrier protein] (MNXM731937; chebi:17330), C3H3O3S*, charge 0, SMILES [*]SC(=O)CC(=O)O
- Carboxybiotinyl-[protein] (MNXM10886; chebi:81473), C18H26N5O6S*2, charge -1, SMILES [*]NC(=O)[C@H](CCCCNC(=O)CCCC[C@@H]1SC[C@H]2[C@@H]1NC(=O)N2C(=O)[O-])NC([*])=O
- Acetyl-[acyl-carrier protein] (MNXM727673; keggC:C03939), C2H3OS*, charge 0, SMILES [*]SC(C)=O
EC numbers: 2.1.3.10 (malonyl-S-ACP:biotin-protein carboxyltransferase)

The same reaction in each source database:
- KEGG R08936 (malonyl-[acyl-carrier protein]:biotinyl-[protein] carboxytransferase): Malonyl-[acyl-carrier protein] + Biotinyl-[protein] <=> Acetyl-[acyl-carrier protein] + Carboxybiotinyl-[protein]
